MNXR154681: Antheraxanthin de-epoxidase

Reaction: L-dehydroascorbic acid (MNXM1108062) [side 1] + all-trans-zeaxanthin (MNXM1364630) [side 2] + H2O (WATER) [side 1] = H(+) (MNXM1) [side 1] + all-trans-antheraxanthin (MNXM586) [side 2] + L-ascorbate (MNXM727871) [side 1]
Mass and charge balanced. Transport between compartments.
Compounds:
- L-dehydroascorbic acid (MNXM1108062; chebi:27956), C6H6O6, charge 0, SMILES O=C1O[C@H]([C@@H](O)CO)C(=O)C1=O
- all-trans-zeaxanthin (MNXM1364630; chebi:27547), C40H56O2, charge 0, SMILES CC1=C(/C=C/C(C)=C/C=C/C(C)=C/C=C/C=C(C)/C=C/C=C(C)/C=C/C2=C(C)C[C@@H](O)CC2(C)C)C(C)(C)C[C@H](O)C1
- H2O (WATER; mnx:WATER), H2O, charge 0, SMILES [H]O[H]
- H(+) (MNXM1; mnx:PROTON), H, charge 1, SMILES [H+]
- all-trans-antheraxanthin (MNXM586; chebi:27867), C40H56O3, charge 0, SMILES CC1=C(/C=C/C(C)=C/C=C/C(C)=C/C=C/C=C(C)/C=C/C=C(C)/C=C/[C@@]23O[C@]2(C)C[C@@H](O)CC3(C)C)C(C)(C)C[C@H](O)C1
- L-ascorbate (MNXM727871; chebi:38290), C6H7O6, charge -1, SMILES O=C1O[C@H]([C@@H](O)CO)C([O-])=C1O

The same reaction in each source database:
- BiGG ANTHXANDE_h (Antheraxanthin de-epoxidase): H2O H2O [u] + Dehydroascorbate [u] + Zeaxanthin [chloroplast] = H+ [u] + L-Ascorbate [u] + Antheraxanthin [chloroplast]
